MNXR200200: reaction in the MetaNetX namespace

Reaction: 4-formamido-2-oxobut-3-enoate + H(+) = 3-hydroxy-4H-pyrid-4-one + O2
Mass and charge balanced.
EC numbers: 1.13.11

The same reaction in each source database:
- MetaCyc RXN-23665: pyridine-3,4-diol + dioxygen => 4-formamido-2-oxobut-3-enoate + H+
